Organism: Homo sapiens
Location: Cytoplasmic
General function: Involved in chitin binding
Domains: CBM_14 (PF01607), Glyco_hydro_18 (PF00704)

Associated metabolites:
Chitin

Gene Ontology:
Component: extracellular region
Function: pattern binding; polysaccharide binding; chitin binding; hydrolase activity, acting on glycosyl bonds; hydrolase activity, hydrolyzing o-glycosyl compounds; chitinase activity; ion binding; hydrolase activity; catalytic activity; binding; cation binding
Process: aminoglycan catabolic process; chitin catabolic process; chitin metabolic process; polysaccharide catabolic process; aminoglycan metabolic process; polysaccharide metabolic process; carbohydrate metabolic process; primary metabolic process; metabolic process

Protein: Chitinase, acidic (gene CHIA, UniProt Q5VUV5, HMDBP10868, locus 1p13.2)